methanol oxidation to formaldehyde IV

Organisms with evidence: [Candida] boidinii, Escherichia coli str. K-12 substr. MG1655, Arabidopsis thaliana, Mycobacterium tuberculosis H37Rv, Homo sapiens
Source: MetaCyc
The source copy stores no step order; order and directions below are inferred from shared metabolites.

Reaction steps:
1. oxygen + methanol => hydrogen peroxide + formaldehyde (EC 1.1.3.13; METHANOL-OXIDASE-RXN)
   enzyme: methanol oxidase [Candida boidinii], encoded by AOD1 (Q00922); cofactors: FAD; activated by Cu2+ (allosteric); inhibited by p-chloromercuribenzoate
2. 2 hydrogen peroxide => 2 H2O + oxygen (EC 1.11.1.6, 1.11.1.21; CATAL-RXN)
   enzyme: catalase [Escherichia coli], encoded by katG (b3942); cofactors: protoheme; located in cytosol
   enzyme: catalase [Arabidopsis thaliana], encoded by CAT2 (At4g35090), CAT1, CAT3
   enzyme: catalase [Escherichia coli], encoded by adeD (b3665); cofactors: Fe2+; located in cytosol
   enzyme: catalase [Mycobacterium tuberculosis], encoded by katG (Rv1908c); cofactors: heme b; located in inner membrane (sensu Actinobacteria), cytosol, cell wall (sensu Actinobacteria), extracellular space
   enzyme: catalase [Homo sapiens], encoded by CAT (P04040)
   enzyme: catalase, gene not recorded (protein CAT3 subunit)
   enzyme: catalase [Escherichia coli], encoded by katE (b1732); cofactors: heme d; inhibited by cyanide; located in cytosol
   enzyme: catalase [Candida boidinii], encoded by CTA1 (Q96VB8)

Genes (9): AOD1, katG, CAT2, adeD, CAT, katE, CTA1, CAT1, CAT3

Identifier: PWY-5506
Pathway class: Methanol Oxidation
Expected taxonomic range: Fungi
